Regulon: asnC regulon
Species: Escherichia coli K-12 MG1655
Database: CoryneRegNet 7
Regulator gene: b3743, DNA-binding transcriptional dual regulator AsnC

Activated targets (1):
- asnA (b3744), asparagine synthetase A: site TTAAGCAACAAAAA and ATCAATCCGCATAA and TTCATTAAAAAAGA and ATCATTCAATAAAA, experimental (RegulonDB)

Repressed targets (1):
Operon starting at b3743
  - asnC (b3743), DNA-binding transcriptional dual regulator AsnC: site TCTTTTTTAATGAA and TTTTATTGAATGAT and TTATGCGGATTGAT and TTTTTGTTGCTTAA, experimental (RegulonDB)
